A biochemical reaction

## Equation
ATP + Formate <=> ADP + Formyl phosphate

## Compounds
* ATP (C00002, C10H16N5O13P3)
* ADP (C00008, C10H15N5O10P2)
* Formate (C00058, CH2O2)
* Formyl phosphate (C02405, CH3O5P)

## Substrate-product pairs
* ATP / ADP (RC00002)
* Formate / Formyl phosphate (RC00319)

## Pathways
* Glyoxylate and dicarboxylate metabolism (map00630)
* Metabolic pathways (map01100)

Name of this reaction: ATP:formate phosphotransferase
KEGG reaction R00518

## Enzymes
* formate kinase (EC 2.7.2.6)

## Cross-references
* RHEA: 16012
